NECAB1 (Homo sapiens): relations recorded in Comparative Toxicogenomics Database
Pathway Commons computed the links between genes from records about chemicals. Many just mean that two genes share a chemical or a treatment in the cited papers.

NECAB1 has its expression controlled by NOG [PMID 27188386].
NECAB1 is affected by (+)-catechin [PMID 24763279]; 4,4'-sulfonyldiphenol [PMID 31601247]; CGP 52608 [PMID 28238834]; Licochalcone B [PMID 33647349]; N(alpha)-methyl-L-tryptophan [PMID 31054353]; O-methyleugenol [PMID 32234424]; S-(1,2-dichlorovinyl)-L-cysteine [PMID 35811015]; aflatoxin B1 [PMID 30157460]; all-trans-retinoic acid [PMID 23724009]; aristolochic acid A [PMID 33212167]; benzo[a]pyrene [PMID 27901495]; benzo[a]pyrene diol epoxide I [PMID 20382639]; bisphenol A [PMID 31601247]; dorsomorphin [PMID 27188386]; doxorubicin [PMID 29803840]; entinostat [PMID 26272509, 27188386]; fulvestrant [PMID 31601247]; lipopolysaccharide [PMID 35811015]; silicon dioxide [PMID 23806026]; valproic acid [PMID 19101580, 24383497, 24935251, 25979313].
NECAB1 is in a complex with RORA.